Data on one enzyme class from the literature (BRENDA)
Reaction: streptothricin-F + H2O = streptothricin-F acid

Maruyama, C.; Hamano, Y. The biological function of the bacterial isochorismatase-like hydrolase SttH (2009), Biosci. Biotechnol. Biochem., 73, 2494-2500.
Organisms: Streptomyces albulus, Streptomyces albulus NBRC14147, Streptomyces noursei, Streptomyces noursei NBRC15452
Natural substrates and products: streptothricin-D + H2O -> streptothricin-D acid [Streptomyces noursei, Streptomyces noursei NBRC15452]; streptothricin-F + H2O -> streptothricin-F acid [Streptomyces noursei, Streptomyces noursei NBRC15452]
Substrates and products: streptothricin-D + H2O -> streptothricin-D acid (product: the product is identified by reverse-phase HPLC) [Streptomyces albulus, Streptomyces noursei, Streptomyces albulus NBRC14147, Streptomyces noursei NBRC15452]; streptothricin-F + H2O -> streptothricin-F acid (product: the product is identified by reverse-phase HPLC) [Streptomyces albulus, Streptomyces noursei, Streptomyces albulus NBRC14147, Streptomyces noursei NBRC15452]
KM: 1.3 mM for streptothricin-F (pH 6.5, 30°C) [Streptomyces noursei]; 3.1 mM for streptothricin-F (pH 6.5, 30°C) [Streptomyces albulus]; 3.2 mM for streptothricin-D (pH 6.5, 30°C) [Streptomyces noursei]; 17.2 mM for streptothricin-D (pH 6.5, 30°C) [Streptomyces albulus]
Variants: C158S (no activity detected) [Streptomyces noursei]; C176S (no activity detected) [Streptomyces albulus]
pH optimum: 7 [Streptomyces albulus, Streptomyces noursei]
Temperature optimum: 55 °C [Streptomyces albulus, Streptomyces noursei]
Cloning: expression in Escherichia coli [Streptomyces albulus, Streptomyces noursei]

Hamano, Y.; Matsuura, N.; Kitamura, M.; Takagi, H. A novel enzyme conferring streptothricin resistance alters the toxicity of streptothricin D from broad-spectrum to bacteria-specific (2006), J. Biol. Chem., 281, 16842-16848.
Organisms: Streptomyces albulus, Streptomyces albulus NBRC 14147
Substrates and products: streptothricin-D + H2O -> streptothricin-D acid (product: the product is identified by reverse-phase HPLC) [Streptomyces albulus, Streptomyces albulus NBRC 14147]; streptothricin-F + H2O -> streptothricin-F acid (product: the product is identified by reverse-phase HPLC) [Streptomyces albulus, Streptomyces albulus NBRC 14147]
Metals and ions: no metal ions required [Streptomyces albulus]
KM: 0.96 mM for streptothricin-F (pH 6.5, 30°C) [Streptomyces albulus]; 5.74 mM for streptothricin-D (pH 6.5, 30°C) [Streptomyces albulus]
Molecular weight: 50000 Da (gel filtration) [Streptomyces albulus]
pH optimum: 6.5 [Streptomyces albulus]
Temperature optimum: 45 °C [Streptomyces albulus]
Temperature range: 45-65 °C (45°C: maximal activity, 65°C: about 90% of maximal activity) [Streptomyces albulus]

Hamano, Y.; Maruyama, C.; Kimoto, H. Construction of a knockout mutant of the Streptothricin-resistance gene in Streptomyces albulus by electroporation (2006), Actinomycetologica, 20, 35-41.
Organisms: Streptomyces albulus, Streptomyces albulus NBRC14147
Natural substrates and products: the true role of SttH may not be its involvement in resistance against streptothricins, instead, it may catalyze the hydrolysis of naturally occurring cyclic amide compounds in the metabolism of Streptomyces albulus [Streptomyces albulus, Streptomyces albulus NBRC14147]
Substrates and products: this enzyme catalyzes the hydrolysis of the amide bond of streptolidine lactam, thereby conferring streptothricin resistance [Streptomyces albulus, Streptomyces albulus NBRC14147]
Function: malfunction (construction of an sttH gene-knockout mutant. The minimum inhibitory concentration MIC of Streptothricins in the sttH gene-knockout mutant is determined to be 6.25 mg/ml, whereas the MIC of streptothricins in the Streptomyces albulus wild strain is determined to be above 400 mg/ml. This result clearly demonstrate that sttH is the sole gene responsible for streptothricin resistance in the Streptomyces albulus strain) [Streptomyces albulus]; physiological function (sttH gene is not essential for growth. The true role of SttH may not be its involvement in resistance against streptothricins, instead, it may catalyze the hydrolysis of naturally occurring cyclic amide compounds in the metabolism of Streptomyces albulus) [Streptomyces albulus]

Enzyme: EC 3.5.2.19: streptothricin hydrolase.
Class: Hydrolases > Acting on carbon-nitrogen bonds, other than peptide bonds > In cyclic amides
Synonyms: sstH, sttH
Maruyama 2009, Protein: sttH (C5NU54) [Streptomyces noursei, Streptomyces noursei NBRC15452]
Maruyama 2009, Names used: sttH [Streptomyces albulus, Streptomyces noursei]
Hamano 2006a, Protein: sttH (Q1MW86) (NBRC 14147) [Streptomyces albulus, Streptomyces albulus NBRC 14147]
Hamano 2006a, Names used: sstH [Streptomyces albulus]
Hamano 2006b, Protein: sttH (Q1MW86) [Streptomyces albulus, Streptomyces albulus NBRC14147]
Hamano 2006b, Names used: sttH [Streptomyces albulus]